microRNA: hsa-miR-200b-3p
Species: Rattus norvegicus
Database: miRTarBase
Content: experimentally tested microRNA to target interactions; genes are those of the organism named

Repressed targets with strong evidence (2):
- Zeb1 (zinc finger E-box binding homeobox 1): immunohistochemistry, Microarray, qRT-PCR, Western blot; PMID 19167416, 34018840
- Zeb2 (zinc finger E-box binding homeobox 2): immunohistochemistry, Microarray, qRT-PCR, Western blot; PMID 19167416
